2-dichlorobenzene
Jenynsia multidentata, Comparative Toxicogenomics Database, MeSH C004726

2-dichlorobenzene results in increased activity of protein:
- CAT, GSR (PMID 18214911)
